Mir374b (MGI:MGI:3629958)
Organism: Mus musculus
Type: Gene Ontology causal activity model

Annotated activities:
- Mir374b acts causally upstream of or within long-term synaptic potentiation [expression pattern: PMID 25858512]
- Mir374b acts causally upstream of or within response to bacterium [expression pattern: PMID 24205035]
- Mir374b acts causally upstream of or within cellular response to leukemia inhibitory factor [expression pattern: PMID 20439489]
Other statements:
- Mir374b (part of RISC complex) [direct assay: PMID 23185045]